Dok7 (MGI:MGI:3584043)
GO-CAM causal activity model. Organism: Mus musculus.

Annotated activities:
- Dok7 acts causally upstream of or within neuromuscular junction development [PMID 16794080]
- Dok7 acts causally upstream of or within positive regulation of protein phosphorylation (input Musk) [PMID 16794080]
- Dok7 acts causally upstream of or within receptor clustering (occurs in cell of skeletal muscle; occurs in skeletal musculature) [PMID 16794080]
- Dok7 has protein binding; input Musk [PMID 16794080]
Other statements:
- Dok7 (located in neuromuscular junction (part of cell of skeletal muscle; part of skeletal musculature)) [PMID 16794080]
- receptor clustering (occurs in skeletal musculature) [PMID 16794080]